Nptx2 (MGI:MGI:1858209)
GO-CAM causal activity model. Organism: Mus musculus.

Annotated activities:
- Nptx2 acts causally upstream of or within associative learning [mutant phenotype: PMID 18057201]